A KEGG ortholog group

Functional classification:
  KEGG Orthology (KO) > Brite Hierarchies > Protein families: signaling and cellular processes > Transporters
  Transporters > Major facilitator superfamily (MFS) > Drug transporters > Drug:H+ antiporter-3 (12 spanner) (DHA3)

This ortholog is MFS transporter, DHA3 family, bacilysin exporter BacE.
KEGG ortholog K19552
Symbol: bacE

Genes in model organisms:
  Bacillus subtilis subsp. subtilis 168: bacE

Cross-references:
  COG: COG0439 COG0477
  TC: 2.A.1.21.5

References:
  Steinborn G et al. bac genes for recombinant bacilysin and anticapsin production in Bacillus host strains. Arch Microbiol 183:71-9 (2005) doi:10.1007/s00203-004-0743-8
